Complex: High-throughput cluster 284
Organism: Saccharomyces cerevisiae S288C
Source: YHTP2008, clusters from affinity purification and mass spectrometry

Subunits:
MKS1
RTG2

Related known complex: Mks1p-Rtg2p complex